methylerythritol phosphate pathway II

Organism: Arabidopsis thaliana
Source: AraCyc PMN 17

Reactions in order:
1. H+ + pyruvate + D-glyceraldehyde 3-phosphate => 1-deoxy-D-xylulose 5-phosphate + CO2 (EC 2.2.1.7; DXS-RXN)
   enzyme: 1-deoxy-D-xylulose-5-phosphate synthase, encoded by AT5G11380, AT3G21500
   enzyme: 1-deoxy-D-xylulose 5-phosphate synthase, encoded by CLA1 (AT4G15560); evidence: PMID 10982425. Note: The Arabidopsis thaliana CLA1 gene was heterologously expressed in E. coli as a fusion protein (GST-CLA1). The fusion protein was tested for its ability to catalyze the formation of 1-deoxy-D-xylulose 5-phosphate (DXP) in the presence of pyruvate and glyceraldehyde-3-phosphate and thereby confirmed the DXP synthase activity of the protein [PMID 10982425]. Additionally, the mutant plants cla1-1 display an albino phenotype (no chlorophyll production) which can be partially rescued by the supplementation of synthetic, non-phosphorylated DX (1-deoxy-D-xylulose) in the growth medium [PMID 10982425].
2. 1-deoxy-D-xylulose 5-phosphate + NADPH + H+ <=> 2-C-methyl-D-erythritol 4-phosphate + NADP+ (EC 1.1.1.267; DXPREDISOM-RXN)
   enzyme: 1-deoxy-D-xylulose 5-phosphate reductoisomerase, encoded by DXR (AT5G62790); located in chloroplast; evidence: PMID 0012177470. Note: The Arabidopsis thaliana DXR gene was heterologously expressed in an E. coli lethal mutant defective in the dxr gene and shown to rescue the mutant phenotype [PMID 12177470]. Rescue was achieved with two truncated version of the Arabidopsis DXR gene: a long version missing some of the N-terminal region (residues 55-477) and a shorter version missing the entire N-terminal region (residue 81-477) [PMID 12177470]. Importantly however, the longer version led to a more vigorous growth of the rescued cells, demonstrating that the N-terminal proline-rich region (residues 57-80) contains elements that are important for activity or stability of the protein when expressed in E. coli.
3. H+ + 2-C-methyl-D-erythritol 4-phosphate + CTP => 4-(cytidine 5'-diphospho)-2-C-methyl-D-erythritol + pyrophosphate (EC 2.7.7.60; 2.7.7.60-RXN)
   enzyme: 4-diphosphocytidyl-2C-methyl-D-erythritol synthase, encoded by MCT (AT2G02500); activated by Mn2+, Mg2+, Co2+, Ni2+, Ca2+; evidence: PMID 10841550. Note: The Arabidopsis thaliana MCT gene was heterologously expressed in E. coli. The recombinant protein was purified to homogeneity and shown to catalyze the transfer of a cytidyl phosphate group to 2C-methyl-D-erythritol 4-phosphate, a function also known as 4-diphosphocytidyl-2C-methyl-D-erythritol synthase activity [PMID 10841550]. The enzyme was shown to be able to use several nucleotide triphosphates as substrates although CTP was by far the best substrate. Additionally, the recombinant enzyme demonstrated an absolute requirement for divalent cations (Mg2+ resulted in the highest activity) [PMID 10841550].
   enzyme: 2-C-methyl-D-erythritol 4-phosphate cytidylyltransferase, encoded by AT2G02497
4. 4-(cytidine 5'-diphospho)-2-C-methyl-D-erythritol + ATP => H+ + 2-phospho-4-(cytidine 5'-diphospho)-2-C-methyl-D-erythritol + ADP (EC 2.7.1.148; 2.7.1.148-RXN)
   enzyme: 4-(cytidine 5'-diphospho)-2-C-methyl-D-erythritol kinase, encoded by AT2G26930; located in chloroplast; evidence: PMID 18948055, 18236010. Note: AT2G26930 is predicted to encode a protein that functions as a 4-(cytidine 5'-diphospho)-2-C-methyl-D-erythritol kinase (CMK) in the methylerythritol phosphate pathway I (MEP). Mutations that disrupt the CMK/IspE gene cause an albino lethal phenotype in ispE-1 mutants. Photosynthetic pigments are almost undetectable in these mutants and they completely lack thylakoid membranes. [PMID 18236010]. The putative transit peptide of this protein is able to target GFP to the choloroplast, consistent with the localization of other enzymes involved in the MEP pathway [PMID 18236010].
5. 2-phospho-4-(cytidine 5'-diphospho)-2-C-methyl-D-erythritol => 2-C-methyl-D-erythritol-2,4-cyclopyrophosphate + CMP (EC 4.6.1.12; RXN0-302)
   enzyme: 2C-methyl-D-erythritol 2,4-cyclodiphosphate synthase, encoded by IspF (AT1G63970); evidence: PMID 16231155. Note: The Arabidopsis thaliana IspF gene was heterologously expressed in an E. coli lethal mutant defective in the ispF gene and shown to rescue the mutant phenotype [PMID 16231155]. Seedlings defective in the Arabidopsis gene display an albino phenotype containing less than 1% and about 2% of the wildtype chlorophylls and carotenoids content, respectively.
6. 2-C-methyl-D-erythritol-2,4-cyclopyrophosphate + 2 reduced ferredoxin [iron-sulfur] cluster + H+ => (E)-4-hydroxy-3-methylbut-2-en-1-yl pyrophosphate + 2 oxidized ferredoxin [iron-sulfur] cluster + H2O (EC 1.17.7.1; RXN0-882)
   enzyme: 4-hydroxy-3-methylbut-2-en-1-yl diphosphate synthase, encoded by GcpE (AT5G60600); evidence: PMID 16480720, 11943178, 15650872. Note: The Arabidopsis thaliana gene GcpE encoding a protein with 4-hydroxy-3-methylbut-2-en-1-yl diphosphate synthase activity, was first identified through sequence similarity with its E. coli homologue [PMID 11943178]. The enzyme's activity was confirmed through complementation of the lethal gcpE E. coli mutant [PMID 11943178] and its subsequent purification [PMID 15650872]. This enzyme converts 2-C-methyl-D-erythritol-2,4-cyclopyrophosphate into (E)-4-hydroxy-3-methylbut-2-en-1-yl pyrophosphate in the methylerythritol phosphate pathway I. Further study of the enzyme properties showed that it requires an intact [4Fe-4S] cluster for full activity [PMID 15650872]. Moreover, in contrast to its E. coli homologue homologue, the Arabidopsis enzyme cannot utilize NADPH/flavodoxin/flavodoxin reductase as a reducing shuttle system. 5-deazaflavin semiquinone radicals, however, could perform this function [PMID 15650872]. The specific activity obtained for the reconstituted enzyme was 0.16 μmol.min^-1.mg^-1 after storage of the enzyme in liquid nitrogen. In the light, the electrons required for the reaction catalyzed by GcpE are directly provided by the electron flow from photosynthesis via ferredoxin. In the dark however, the enzyme requires an electron shuttle: ferredoxin-NADP+ reductase [PMID 16480720].
7. (E)-4-hydroxy-3-methylbut-2-en-1-yl pyrophosphate + 2 reduced ferredoxin [iron-sulfur] cluster + 2 H+ => isopentenyl pyrophosphate + 2 oxidized ferredoxin [iron-sulfur] cluster + H2O (EC 1.17.7.4; ISPH2-RXN)
   enzyme: 1-hydroxy-2-methyl-2-(E)-butenyl 4-diphosphate reductase, encoded by IspH (AT4G34350); located in plastid stroma; evidence: PMID 15863698. Note: The Arabidopsis thaliana IspH gene was heterologously expressed in an E. coli lethal mutant defective in the ispH gene and shown to rescue the mutant phenotype [PMID 15863698]. Seedlings defective in the Arabidopsis gene display an albino phenotype [PMID 15863698].
8. isopentenyl pyrophosphate <=> prenyl pyrophosphate (EC 5.3.3.2; IPPISOM-RXN)
   enzyme: isopentenyl-diphosphate delta-isomerase, encoded by IPP2 (AT3G02780); evidence: PMID 9484444, 18303110. Note: The Arabidopsis thaliana IPP2 gene was heterologously expressed in E. coli. Clarified crude extracts containing IPP2 were shown to possess isopentenyl diphosphate (IPP) isomerase activity, well above background levels [PMID 9484444]. This enzyme allows for the interconversion of IPP with dimethylallyldiphosphate (DMAPP). There is genetic evidence that this protein functions in the mevalonate pathway I (eukaryotes and bacteria) but not the MEP biosynthetic pathway [PMID 18303110].
   enzyme: isopentenyl diphosphate isomerase, encoded by IPP2 (AT3G02780); evidence: PMID 9484444, 18303110. Note: The Arabidopsis thaliana IPP2 gene was heterologously expressed in E. coli. Clarified crude extracts containing IPP2 were shown to possess isopentenyl diphosphate (IPP) isomerase activity, well above background levels [PMID 9484444]. This enzyme allows for the interconversion of IPP with dimethylallyldiphosphate (DMAPP). There is genetic evidence that this protein functions in the mevalonate pathway I (eukaryotes and bacteria) but not the MEP biosynthetic pathway [PMID 18303110].
   enzyme: isopentenyl-diphosphate delta-isomerase, encoded by IPP1 (AT5G16440); evidence: PMID 9484444, 18303110. Note: The Arabidopsis thaliana IPP1 gene was heterologously expressed in E. coli. Clarified crude extracts containing IPP1 were shown to possess isopentenyl diphosphate (IPP) isomerase activity, well above background levels [PMID 9484444]. This enzyme allows for the interconversion of IPP with dimethylallyldiphosphate (DMAPP). There is genetic evidence that this protein functions in the mevalonate pathway I (eukaryotes and bacteria) but not the MEP biosynthetic pathway [PMID 18303110].
   enzyme: isopentenyl diphosphate isomerase, encoded by IPP1 (AT5G16440); evidence: PMID 9484444, 18303110. Note: The Arabidopsis thaliana IPP1 gene was heterologously expressed in E. coli. Clarified crude extracts containing IPP1 were shown to possess isopentenyl diphosphate (IPP) isomerase activity, well above background levels [PMID 9484444]. This enzyme allows for the interconversion of IPP with dimethylallyldiphosphate (DMAPP). There is genetic evidence that this protein functions in the mevalonate pathway I (eukaryotes and bacteria) but not the MEP biosynthetic pathway [PMID 18303110].
9. (E)-4-hydroxy-3-methylbut-2-en-1-yl pyrophosphate + 2 reduced ferredoxin [iron-sulfur] cluster + 2 H+ => prenyl pyrophosphate + 2 oxidized ferredoxin [iron-sulfur] cluster + H2O (EC 1.17.7.4; RXN0-884)
   enzyme: 1-hydroxy-2-methyl-2-(E)-butenyl 4-diphosphate reductase, encoded by IspH (AT4G34350); located in plastid stroma; evidence: PMID 15863698. Note: The Arabidopsis thaliana IspH gene was heterologously expressed in an E. coli lethal mutant defective in the ispH gene and shown to rescue the mutant phenotype [PMID 15863698]. Seedlings defective in the Arabidopsis gene display an albino phenotype [PMID 15863698].
   follows step 6

Genes (14): DXPS3, DXPS1, CLA1, DXR, ISPD, AT2G02497, CDPMEK, ISPF, HDS, HDR, IPP2, IPP1, NUDT3, FdC1

Identifier: PWY-7560
Pathway class: Methylerythritol Phosphate Pathways
Linked pathways: pyruvate -> Glycolysis; D-glyceraldehyde 3-phosphate -> Glycolysis; prenyl pyrophosphate -> geranyl pyrophosphate biosynthesis; isopentenyl pyrophosphate -> geranyl pyrophosphate biosynthesis -> Polyprenyl Biosynthesis
References: PMID 23451776, 11078528, 15473867, 20660776, 12198182, 11675382

Summary:
Supporting evidence for this pathway in Arabidopsis thaliana col: This pathway is on the list of Accept-If-Predicted Pathways (AIPP) generated for the COMET project, which includes pathways that are present widely throughout the plant kingdom. The AIPP list contains pathways that are automatically accepted if they are predicted for any plant species database. However, AIPP pathways are not automatically imported into databases if they are not predicted by the Pathologic program. Summary from MetaCyc: General Background The biosynthesis of isopentenyl pyrophosphate (isopentenyl pyrophosphate, IPP) can occur via two distinct routes: the mevalonate pathway (MVA pathway) and the methylerythritol phosphate pathway (MEP pathway, this pathway) [PMID 11078528]. In the former, IPP is synthesized from the condensation of three acetyl-CoA molecules; in the MEP pathway IPP is synthesized via the condensation of pyruvate and D-glyceraldehyde 3-phosphate. For many years, the MVA pathway was considered to be the sole source of IPP in all living organisms. However, several inconsistencies led to the discovery of the MEP pathway in bacteria and plants. In plants the MVA pathway is located in the cytosol whilst the MEP pathway is found in plastids. The MEP pathway is present in most eubacteria, unicellular green algae, the chloroplasts of phototrophic organisms and some unicellular eukaryotes related to photosynthetic phyla, such as the Plasmodium parasites [PMID 15473867]. About This Pathway 3-Methylbut-3-en-1-yl diphosphate (IPP) and its isomer prenyl pyrophosphate (DMAPP) are the fundamental units in isoprenoid biosynthesis. Both are produced from D-glyceraldehyde 3-phosphate and pyruvate via this pathway. D-glyceraldehyde-3-phosphate and pyruvate are initially combined to yield 1-deoxy-D-xylulose 5-phosphate (DOXP). DOXP is then rearranged and reduced to generate the pathway's namesake compound, 2-C-methyl-D-erythritol 4-phosphate (MEP). Interestingly, two rather different enzymes, that share no sequence homology, are able to catalyze this reaction - the DXR enzymes, and the DRL (DXR-like) enzymes [PMID 20660776]. In the third reaction MEP is converted into 4-(cytidine 5'-diphospho)-2-C-methyl-D-erythritol, which is subsequently phosphorylated at the 2 position hydroxy group, yielding 2-phospho-4-(cytidine 5'-diphospho)-2-C-methyl-D-erythritol. This product is then converted into 2-C-methyl-D-erythritol-2,4-cyclopyrophosphate. Subsequently, it is reduced to generate (E)-4-hydroxy-3-methylbut-2-en-1-yl pyrophosphate [PMID 12198182]. This diphosphate compound is converted by a single enzyme into a 5-6:1 ratio of IPP and DMAPP in the final step. In Escherichia coli this ratio is subsequently adjusted to 3:7 by isopentenyl diphosphate isomerase. IPP and DMAPP serve as the basic building blocks of polyisoprenoid biosynthesis. The difference between this pathway variant and the bacterial variant described in methylerythritol phosphate pathway I is the use of ferredoxin rather than flavodoxin as the electron donor for (EC 1.17.7.1, EC 1.17.7.4. This pathway, which is not present in humans, is involved in production of phosphate-containing antigens recognized by γ-δ T lymphocytes [PMID 11675382].
